ADCK5 (aarF domain containing kinase 5)
Homo sapiens, PhosphoSitePlus kinase-substrate dataset

Notation: residue and position, then seven residues on each side, with modifiable residues in lower case

Substrates (1):
- SOX9 (SRY-box transcription factor 9): S181 YQPRRRKsVKNGQAE (in vivo)
